Peptidoglycan recycling in Francisella tularensis subsp. novicida (strain ATCC 15482 / CCUG 33449 / U112)

Class: Cell wall biogenesis

Member: Anhydro-N-acetylmuramic acid kinase, gene anmK (FTN_1326), UniProt A0Q7I7, EC 2.7.1.170
  1,6-anhydro-N-acetyl-beta-muramate + ATP + H2O = N-acetyl-D-muramate 6-phosphate + ADP + H(+) [RHEA:24952]
  Evidence for the pathway: by sequence model
Member: N-acetylmuramic acid 6-phosphate etherase, gene murQ (FTN_1504), UniProt A0Q804, EC 4.2.1.126
  N-acetyl-D-muramate 6-phosphate + H2O = N-acetyl-D-glucosamine 6-phosphate + (R)-lactate [RHEA:26410]
  Function: Specifically catalyzes the cleavage of the D-lactyl ether substituent of MurNAc 6-phosphate, producing GlcNAc 6-phosphate and D-lactate. Together with AnmK, is also required for the utilization of anhydro-N-acetylmuramic acid (anhMurNAc) either imported from the medium or derived from its own cell wall murein, and thus plays a role in cell wall recycling.
  Evidence for the pathway: by sequence model
